Glycogen degradation in Escherichia coli (strain 55989 / EAEC)

Class: Glycan degradation

Member: Glycogen debranching enzyme, gene glgX (EC55989_3841), UniProt B7L4W3, EC 3.2.1.196
  Hydrolysis of (1->6)-alpha-D-glucosidic linkages to branches with degrees of polymerization of three or four glucose residues in limit dextrin.
  Evidence for the pathway: by sequence model
